Mutation-caused aberrant Htt to transport of calcium
KEGG network element N00987, Homo sapiens
Type: Variant

## Definition
HTT* // DLG4 -> NMDAR -> Ca2+ -- MCU -> Ca2+(mito) -- MPTP -> CYCS == APAF1 -> CASP9 -> CASP3

## Steps
1. HTT* has lost its interaction with DLG4.
2. DLG4 activates NMDAR (GRIN1+(GRIN2A, GRIN2B, GRIN2C, GRIN2D)).
3. NMDAR leads to Ca2+ (Calcium cation).
4. Ca2+ is converted or moved to Ca2+(mito) (Calcium cation) by MCU.
5. Ca2+(mito) binds MPTP (VDAC1, VDAC2, VDAC3, SLC25A4, SLC25A5, SLC25A6, SLC25A31).
6. MPTP leads to CYCS.
7. CYCS forms a complex with APAF1.
8. APAF1 activates CASP9.
9. CASP9 activates CASP3.

## Variants
- 3064v1 (HTT*)  HTT mutation

## Metabolites
- Calcium cation (C00076)

## Genes
- HTT; huntingtin (GeneID 3064)
- DLG4; discs large MAGUK scaffold protein 4 (GeneID 1742)
- GRIN1; glutamate ionotropic receptor NMDA type subunit 1 (GeneID 2902)
- GRIN2A; glutamate ionotropic receptor NMDA type subunit 2A (GeneID 2903)
- GRIN2B; glutamate ionotropic receptor NMDA type subunit 2B (GeneID 2904)
- GRIN2C; glutamate ionotropic receptor NMDA type subunit 2C (GeneID 2905)
- GRIN2D; glutamate ionotropic receptor NMDA type subunit 2D (GeneID 2906)
- MCU; mitochondrial calcium uniporter (GeneID 90550)
- VDAC1; voltage dependent anion channel 1 (GeneID 7416)
- VDAC2; voltage dependent anion channel 2 (GeneID 7417)
- VDAC3; voltage dependent anion channel 3 (GeneID 7419)
- SLC25A4; solute carrier family 25 member 4 (GeneID 291)
- SLC25A5; solute carrier family 25 member 5 (GeneID 292)
- SLC25A6; solute carrier family 25 member 6 (GeneID 293)
- SLC25A31; solute carrier family 25 member 31 (GeneID 83447)
- CYCS; cytochrome c, somatic (GeneID 54205)
- APAF1; apoptotic peptidase activating factor 1 (GeneID 317)
- CASP9; caspase 9 (GeneID 842)
- CASP3; caspase 3 (GeneID 836)

## Network maps
- Huntington disease (nt06461)
- Pathways of neurodegeneration (nt06466)

## Pathways
- Huntington disease (hsa05016)

## Diseases
- Huntington disease (H00059)

## References
- Bezprozvanny I and Hayden MR. Deranged neuronal calcium signaling and Huntington disease. Biochem Biophys Res Commun 322:1310-7 (2004) doi:10.1016/j.bbrc.2004.08.035
- Sun Y et al. Polyglutamine-expanded huntingtin promotes sensitization of N-methyl-D-aspartate receptors via post-synaptic density 95. J Biol Chem 276:24713-8 (2001) doi:10.1074/jbc.M103501200
